Pathway figure: A synthetic diphosphoinositol phosphate analogue of inositol trisphosphate †Electronic supplementary information (ESI) available: NMR spectra, additional DSF data and details of molecular docking experiments. See DOI: 10.1039/c8md00149a
Paper: A synthetic diphosphoinositol phosphate analogue of inositol trisphosphate †Electronic supplementary information (ESI) available: NMR spectra, additional DSF data and details of molecular docking experiments. See DOI: 10.1039/c8md00149a . Andrew M. Riley, et al. Medchemcomm. 2018 Jul 1;9(7):1105-1113. PMC6071853, F1
Text mining of the figure suggests these Homo sapiens genes: OFCC1, FOXM1, NUDT3

Caption: . A. Biosynthetic pathway connecting Ins(1,4,5)P3 to the PP-InsPs. IP6K, inositol hexakisphosphate 5-kinase; PPIP5K, diphosphoinositol pentakisphosphate kinase; DIPP, diphosphoinositol polyphosphate phosphohydrolase. “InsP3”, “5-InsP7”, “1-InsP7” and “InsP8” are alternative names for Ins(1,4,5)P3, 5-PP-InsP5, 1-PP-InsP5 and 1,5-[PP]2-InsP4, respectively. B. Structure of Ins(1,4,5)P3. C. Structure of the synthetic analogue 1-PP-Ins(4,5)P2 (1).
